Pathway figure: Schematic representation of the flavonoid biosynthetic pathway
Paper: Combined effect of CO2 enrichment and foliar application of salicylic acid on the production and antioxidant activities of anthocyanin, flavonoids and isoflavonoids from ginger. Ali Ghasemzadeh, et al. BMC Complement Altern Med. 2012;12:229-229. PMC3545976, F1
Automatic matches of the figure's words to Homo sapiens gene names (unchecked): LYST

Caption: Schematic representation of the flavonoid biosynthetic pathway. Enzyme abbreviations: PAL, phenylalanine ammonia-lyase; C4H, cinnamate 4-hydroxylase; 4CL, 4-coumaroyl:CoA ligase; CHS, chalcone synthase; CHI, chalcone isomerase; F3H, flavanone 3-hydroxylase; DFR, dihydroflavonol 4-reductase; ANS, anthocyanidin synthase; UFGT, UDP glucose-flavonoid 3-O-glucosyl transferase [].
